Voltage-gated ultra rapid delayed rectifying potassium channel 

Organism: Homo sapiens

Subunits
Potassium voltage-gated channel subfamily A member 5 (KCNA5, UniProt P22460)
Disks large homolog 1 (DLG1, UniProt Q12959)

Transport
Potassium: Cardiomyocyte, Cytosol => Extracellular Space; transporter in Cardiomyocyte, Cell Membrane